A lipid-related gene of Arabidopsis thaliana (LIPID MAPS Proteome Database).

EC Number: 3.1.1.-
Similarity: Belongs to the 'GDSL' lipolytic enzyme family. {ECO:0000305}.
Subcellular Location: Secreted {ECO:0000305}.
BioCyc pathways: triacylglycerol degradation
GO function: hydrolase activity, acting on ester bonds (IEA)
GO process: lipid catabolic process (IEA)
GO component: extracellular region (IEA)
Domains: Lipase, GDSL

The entry described above is AT5G08460, GDSL esterase/lipase (Arabidopsis thaliana).